Choline (part 16 of 28)
Mus musculus, Comparative Toxicogenomics Database, MeSH D002794

- [Methionine deficiency co-treated with Choline deficiency co-treated with Folic Acid deficiency] results in decreased methylation of MPPE1 gene (PMID 20938992)
- [Methionine deficiency co-treated with Choline deficiency co-treated with Folic Acid deficiency] results in decreased expression of MPST mRNA (PMID 20938992)
- [Methionine deficiency co-treated with Choline deficiency co-treated with Folic Acid deficiency] results in increased expression of MPZL1 mRNA (PMID 20938992)
- [Smoke co-treated with Methionine deficiency co-treated with Choline deficiency co-treated with Dietary Fats] results in increased expression of MRC1 mRNA (PMID 31678261)
- [Methionine deficiency co-treated with Choline deficiency co-treated with Folic Acid deficiency] results in decreased methylation of MRE11A gene (PMID 20938992)
- [Methionine deficiency co-treated with Choline deficiency co-treated with Folic Acid deficiency] results in decreased methylation of MREG gene (PMID 20938992)
- [Methionine deficiency co-treated with Choline deficiency co-treated with Folic Acid deficiency] results in decreased methylation of MRM2 gene (PMID 20938992)
- [Methionine deficiency co-treated with Choline deficiency co-treated with Folic Acid deficiency] results in decreased methylation of MRM3 gene (PMID 20938992)
- [Methionine deficiency co-treated with Choline deficiency co-treated with Folic Acid deficiency] results in increased methylation of MRPL17 gene (PMID 20938992)
- [Methionine deficiency co-treated with Choline deficiency co-treated with Folic Acid deficiency] results in decreased methylation of MRPL33 gene (PMID 20938992)
- [Methionine deficiency co-treated with Choline deficiency co-treated with Folic Acid deficiency] results in increased expression of MRPL38 mRNA (PMID 20938992)
- [Methionine deficiency co-treated with Choline deficiency co-treated with Folic Acid deficiency] results in increased methylation of MRPL53 gene (PMID 20938992)
- [Methionine deficiency co-treated with Choline deficiency co-treated with Folic Acid deficiency] results in decreased methylation of MRPL57 gene (PMID 20938992)
- [Methionine deficiency co-treated with Choline deficiency co-treated with Folic Acid deficiency] results in increased methylation of MRPL58 gene (PMID 20938992)
- [Methionine deficiency co-treated with Choline deficiency co-treated with Folic Acid deficiency] results in decreased methylation of MRPS18A gene (PMID 20938992)
- [Methionine deficiency co-treated with Choline deficiency co-treated with Folic Acid deficiency] results in decreased methylation of MRPS24 gene (PMID 20938992)
- [Methionine deficiency co-treated with Choline deficiency co-treated with Folic Acid deficiency] results in increased methylation of MRPS26 gene (PMID 20938992)
- [Methionine deficiency co-treated with Choline deficiency co-treated with Folic Acid deficiency] results in decreased methylation of MRPS6 gene (PMID 20938992)
- [Methionine deficiency co-treated with Choline deficiency co-treated with Folic Acid deficiency] results in decreased methylation of MRPS9 gene (PMID 20938992)
- [Methionine deficiency co-treated with Choline deficiency co-treated with Folic Acid deficiency] results in increased expression of MS4A4D mRNA (PMID 20938992)
- [Methionine deficiency co-treated with Choline deficiency co-treated with Folic Acid deficiency] results in increased expression of MS4A6B mRNA (PMID 20938992)
- [Methionine deficiency co-treated with Choline deficiency co-treated with Folic Acid deficiency] results in increased expression of MS4A6C mRNA (PMID 20938992)
- [Methionine deficiency co-treated with Choline deficiency co-treated with Folic Acid deficiency] results in increased expression of MS4A6D mRNA (PMID 20938992)
- [Methionine deficiency co-treated with Choline deficiency co-treated with Folic Acid deficiency] results in increased expression of MS4A7 mRNA (PMID 20938992)
- [Methionine deficiency co-treated with Choline deficiency co-treated with Folic Acid deficiency] results in decreased methylation of MSI1 gene (PMID 20938992)
- [Choline deficiency co-treated with Folic Acid deficiency co-treated with Methionine deficiency] results in increased expression of MSLN mRNA (PMID 29127188)
- [Methionine deficiency co-treated with Choline deficiency co-treated with Folic Acid deficiency] results in decreased methylation of MSMO1 gene (PMID 20938992)
- [Methionine deficiency co-treated with Choline deficiency co-treated with Folic Acid deficiency] results in increased expression of MSN mRNA (PMID 20938992)
- [Methionine deficiency co-treated with Choline deficiency co-treated with Folic Acid deficiency] results in increased expression of MSR1 mRNA (PMID 20938992)
- [Methionine deficiency co-treated with Choline deficiency co-treated with Folic Acid deficiency] results in increased methylation of MSX1 gene (PMID 20938992)
- [Methionine deficiency co-treated with Choline deficiency co-treated with Folic Acid deficiency] results in decreased methylation of MSX3 gene (PMID 20938992)
- [Methionine deficiency co-treated with Choline deficiency co-treated with Folic Acid deficiency] results in increased expression of MT1 mRNA (PMID 20938992)
- [Dietary Fats co-treated with Choline deficiency] results in increased expression of MT2 mRNA (PMID 29246445)
- [Methionine deficiency co-treated with Choline deficiency co-treated with Folic Acid deficiency] results in increased expression of MT2 mRNA (PMID 20938992)
- PANX1 gene mutant form inhibits the reaction [[Dietary Fats co-treated with Choline deficiency] results in increased expression of MT2 mRNA] (PMID 29246445)
- [Methionine deficiency co-treated with Choline deficiency co-treated with Folic Acid deficiency] results in decreased methylation of MTAP gene (PMID 20938992)
- [Methionine deficiency co-treated with Choline deficiency co-treated with Folic Acid deficiency] results in decreased methylation of MTCH1 gene (PMID 20938992)
- [Choline deficiency co-treated with Folic Acid deficiency] affects the expression of MTHFD1 mRNA (PMID 23439872)
- [Methionine deficiency co-treated with Choline deficiency co-treated with Folic Acid deficiency] results in decreased expression of MTHFD1 mRNA (PMID 20938992)
- [Dietary Fats co-treated with Choline deficiency] results in increased expression of MTHFD1L mRNA (PMID 29246445)
- [Methionine deficiency co-treated with Choline deficiency co-treated with Folic Acid deficiency] results in increased expression of MTHFD1L mRNA (PMID 20938992)
- [Methionine deficiency co-treated with Choline deficiency co-treated with Folic Acid deficiency] results in increased methylation of MTHFD1L gene (PMID 20938992)
- PANX1 gene mutant form inhibits the reaction [[Dietary Fats co-treated with Choline deficiency] results in increased expression of MTHFD1L mRNA] (PMID 29246445)
- [Methionine deficiency co-treated with Choline deficiency co-treated with Folic Acid deficiency] results in increased expression of MTHFD2 mRNA (PMID 20938992)
- [Choline deficiency co-treated with Folic Acid deficiency] affects the expression of MTHFR mRNA (PMID 23439872)
- [Choline deficiency co-treated with Folic Acid deficiency co-treated with Methionine deficiency] results in increased expression of MTHFR mRNA (PMID 29127188)
- [Methionine deficiency co-treated with Choline deficiency co-treated with Folic Acid deficiency] results in increased expression of MTHFR mRNA (PMID 20938992)
- [Methionine deficiency co-treated with Choline deficiency co-treated with Folic Acid deficiency] results in increased expression of MTHFSD mRNA (PMID 20938992)
- [Methionine deficiency co-treated with Choline deficiency co-treated with Folic Acid deficiency] results in increased expression of MTMR11 mRNA (PMID 20938992)
- [Methionine deficiency co-treated with Choline deficiency co-treated with Folic Acid deficiency] results in decreased expression of MTMR4 mRNA (PMID 20938992)
- [Methionine deficiency co-treated with Choline deficiency co-treated with Folic Acid deficiency] results in increased methylation of MTMR4 gene (PMID 20938992)
- [Methionine deficiency co-treated with Choline deficiency co-treated with Folic Acid deficiency] results in increased methylation of MTMR6 gene (PMID 20938992)
- [Methionine deficiency co-treated with Choline deficiency co-treated with Folic Acid deficiency] results in increased methylation of MTMR7 gene (PMID 20938992)
- [Choline deficiency co-treated with Folic Acid deficiency] affects the expression of MTRR mRNA (PMID 23439872)
- [3,4,5,3',4'-pentachlorobiphenyl co-treated with Methionine deficiency co-treated with Choline deficiency] results in decreased expression of MTTP mRNA (PMID 28973532)
- [Choline deficiency co-treated with Methionine deficiency] results in decreased expression of MTTP mRNA (PMID 25178843)
- [Methionine deficiency co-treated with Choline deficiency co-treated with Folic Acid deficiency] results in decreased expression of MTTP mRNA (PMID 20938992)
- [Methionine deficiency co-treated with Choline deficiency] results in decreased expression of MTTP mRNA (PMID 28973532)
- [Methionine deficiency co-treated with Choline deficiency co-treated with Folic Acid deficiency] results in increased expression of MUC1 mRNA (PMID 20938992)
- [Methionine deficiency co-treated with Choline deficiency co-treated with Folic Acid deficiency] results in increased expression of MUC13 mRNA (PMID 20938992)
- [Methionine deficiency co-treated with Choline deficiency co-treated with Folic Acid deficiency] results in increased expression of MUC4 mRNA (PMID 20938992)
- [Methionine deficiency co-treated with Choline deficiency co-treated with Folic Acid deficiency] results in increased expression of MUSTN1 mRNA (PMID 20938992)
- [Methionine deficiency co-treated with Choline deficiency] results in increased expression of MUTYH mRNA (PMID 25690533)
- [Methionine deficiency co-treated with Choline deficiency co-treated with Folic Acid deficiency] results in decreased methylation of MXI1 gene (PMID 20938992)
- [Methionine deficiency co-treated with Choline deficiency co-treated with Folic Acid deficiency] results in decreased methylation of MXRA7 gene (PMID 20938992)
- [Methionine deficiency co-treated with Choline deficiency co-treated with Folic Acid deficiency] results in decreased methylation of MXRA8 gene (PMID 20938992)
- [Methionine deficiency co-treated with Choline deficiency co-treated with Folic Acid deficiency] results in increased expression of MYC mRNA (PMID 20938992)
- [Methionine deficiency co-treated with Choline deficiency co-treated with Folic Acid deficiency] results in increased expression of MYCBPAP mRNA (PMID 20938992)
- [Methionine co-treated with Choline co-treated with Folic Acid co-treated with Betaine co-treated with Vitamin B 12 co-treated with Zinc] results in decreased expression of MYCL mRNA (PMID 33549593)
- [Methionine deficiency co-treated with Choline deficiency co-treated with Folic Acid deficiency] results in increased methylation of MYCL gene (PMID 20938992)
- [Methionine deficiency co-treated with Choline deficiency co-treated with Folic Acid deficiency] results in decreased expression of MYCN mRNA (PMID 20938992)
- [Methionine deficiency co-treated with Choline deficiency co-treated with Folic Acid deficiency] results in decreased methylation of MYCN gene (PMID 20938992)
- [Methionine deficiency co-treated with Choline deficiency co-treated with Folic Acid deficiency] results in increased methylation of MYH10 gene (PMID 20938992)
- [Methionine deficiency co-treated with Choline deficiency co-treated with Folic Acid deficiency] results in decreased methylation of MYH9 gene (PMID 20938992)
- [Methionine deficiency co-treated with Choline deficiency co-treated with Folic Acid deficiency] results in increased expression of MYL9 mRNA (PMID 20938992)
- [Methionine deficiency co-treated with Choline deficiency co-treated with Folic Acid deficiency] results in decreased methylation of MYNN gene (PMID 20938992)
- [Methionine deficiency co-treated with Choline deficiency co-treated with Folic Acid deficiency] results in increased expression of MYO15B mRNA (PMID 20938992)
- [Methionine deficiency co-treated with Choline deficiency co-treated with Folic Acid deficiency] results in increased expression of MYO18B mRNA (PMID 20938992)
- [Methionine deficiency co-treated with Choline deficiency co-treated with Folic Acid deficiency] results in decreased expression of MYO1B mRNA (PMID 20938992)
- [Methionine deficiency co-treated with Choline deficiency co-treated with Folic Acid deficiency] results in decreased methylation of and results in increased expression of MYO1C (PMID 20938992)
- [Methionine deficiency co-treated with Choline deficiency co-treated with Folic Acid deficiency] results in decreased methylation of MYO1C gene (PMID 20938992)
- [Methionine deficiency co-treated with Choline deficiency co-treated with Folic Acid deficiency] results in increased expression of MYO1C mRNA (PMID 20938992)
- [Methionine deficiency co-treated with Choline deficiency co-treated with Folic Acid deficiency] results in increased expression of MYO1F mRNA (PMID 20938992)
- [Methionine deficiency co-treated with Choline deficiency co-treated with Folic Acid deficiency] results in increased expression of MYO5A mRNA (PMID 20938992)
- [Methionine deficiency co-treated with Choline deficiency co-treated with Folic Acid deficiency] results in decreased expression of MYO6 mRNA (PMID 20938992)
- [Methionine deficiency co-treated with Choline deficiency co-treated with Folic Acid deficiency] results in increased expression of MYOF mRNA (PMID 20938992)
- [Methionine deficiency co-treated with Choline deficiency co-treated with Folic Acid deficiency] results in increased expression of MYOM1 mRNA (PMID 20938992)
- [Methionine deficiency co-treated with Choline deficiency co-treated with Folic Acid deficiency] results in decreased methylation of MYOZ1 gene (PMID 20938992)
- [Methionine deficiency co-treated with Choline deficiency co-treated with Folic Acid deficiency] results in decreased methylation of MZF1 gene (PMID 20938992)
- [Methionine deficiency co-treated with Choline deficiency co-treated with Folic Acid deficiency] results in increased methylation of N4BP2L1 gene (PMID 20938992)
- [Methionine deficiency co-treated with Choline deficiency co-treated with Folic Acid deficiency] results in increased methylation of NAB1 gene (PMID 20938992)
- [Methionine deficiency co-treated with Choline deficiency co-treated with Folic Acid deficiency] results in decreased methylation of NACC2 gene (PMID 20938992)
- [Methionine deficiency co-treated with Choline deficiency co-treated with Folic Acid deficiency] results in decreased methylation of NAE1 gene (PMID 20938992)
- [Methionine deficiency co-treated with Choline deficiency co-treated with Folic Acid deficiency] results in increased expression of NAIP2 mRNA (PMID 20938992)
- [Methionine deficiency co-treated with Choline deficiency co-treated with Folic Acid deficiency] results in increased methylation of NANP gene (PMID 20938992)
- [Methionine deficiency co-treated with Choline deficiency co-treated with Folic Acid deficiency] results in increased methylation of NANS gene (PMID 20938992)
- [Methionine deficiency co-treated with Choline deficiency co-treated with Folic Acid deficiency] results in decreased methylation of NAP1L1 gene (PMID 20938992)
- [Methionine deficiency co-treated with Choline deficiency co-treated with Folic Acid deficiency] results in increased methylation of NAPA gene (PMID 20938992)
- [Methionine deficiency co-treated with Choline deficiency co-treated with Folic Acid deficiency] results in increased expression of NAPSA mRNA (PMID 20938992)
- [Methionine deficiency co-treated with Choline deficiency co-treated with Folic Acid deficiency] results in decreased expression of NARF mRNA (PMID 20938992)
- [Methionine deficiency co-treated with Choline deficiency co-treated with Folic Acid deficiency] results in decreased expression of NARS2 mRNA (PMID 20938992)
- [Methionine deficiency co-treated with Choline deficiency co-treated with Folic Acid deficiency] results in increased methylation of NAT5 gene (PMID 20938992)
- [Methionine deficiency co-treated with Choline deficiency co-treated with Folic Acid deficiency] results in increased expression of NAT8 mRNA (PMID 20938992)
- [Methionine deficiency co-treated with Choline deficiency co-treated with Folic Acid deficiency] results in decreased expression of NAT8F2 mRNA (PMID 20938992)
- [Methionine deficiency co-treated with Choline deficiency co-treated with Folic Acid deficiency] results in decreased methylation of NAT8L gene (PMID 20938992)
- [Methionine deficiency co-treated with Choline deficiency co-treated with Folic Acid deficiency] results in increased methylation of NBL1 gene (PMID 20938992)
- [Methionine deficiency co-treated with Choline deficiency co-treated with Folic Acid deficiency] results in decreased methylation of and results in increased expression of NCAM1 (PMID 20938992)
- [Methionine deficiency co-treated with Choline deficiency co-treated with Folic Acid deficiency] results in decreased methylation of NCAM1 gene (PMID 20938992)
- [Methionine deficiency co-treated with Choline deficiency co-treated with Folic Acid deficiency] results in increased expression of NCAM1 mRNA (PMID 20938992)
- [Methionine deficiency co-treated with Choline deficiency co-treated with Folic Acid deficiency] results in increased expression of NCAPG2 mRNA (PMID 20938992)
- [Methionine deficiency co-treated with Choline deficiency co-treated with Folic Acid deficiency] results in increased expression of NCAPH mRNA (PMID 20938992)
- [Methionine deficiency co-treated with Choline deficiency co-treated with Folic Acid deficiency] results in increased expression of NCF1 mRNA (PMID 20938992)
- [Methionine deficiency co-treated with Choline deficiency co-treated with Folic Acid deficiency] results in increased expression of NCF2 mRNA (PMID 20938992)
- [Methionine deficiency co-treated with Choline deficiency co-treated with Folic Acid deficiency] results in increased expression of NCF4 mRNA (PMID 20938992)
- [Methionine deficiency co-treated with Choline deficiency co-treated with Folic Acid deficiency] results in increased expression of NCKAP1L mRNA (PMID 20938992)
- [Methionine deficiency co-treated with Choline deficiency co-treated with Folic Acid deficiency] results in decreased methylation of NCL gene (PMID 20938992)
- [Methionine deficiency co-treated with Choline deficiency co-treated with Folic Acid deficiency] results in increased methylation of NCOA4 gene (PMID 20938992)
- [Methionine deficiency co-treated with Choline deficiency co-treated with Folic Acid deficiency] results in decreased methylation of NCOA5 gene (PMID 20938992)
- [Methionine deficiency co-treated with Choline deficiency co-treated with Folic Acid deficiency] results in increased expression of NCOA7 mRNA (PMID 20938992)
- [Methionine deficiency co-treated with Choline deficiency co-treated with Folic Acid deficiency] results in decreased expression of NCOR1 mRNA (PMID 20938992)
- [Methionine deficiency co-treated with Choline deficiency co-treated with Folic Acid deficiency] results in increased methylation of NCOR1 gene (PMID 20938992)
- [Methionine deficiency co-treated with Choline deficiency co-treated with Folic Acid deficiency] results in increased methylation of NDC1 gene (PMID 20938992)
- [Methionine deficiency co-treated with Choline deficiency co-treated with Folic Acid deficiency] results in increased expression of NDRG4 mRNA (PMID 20938992)
- [Methionine deficiency co-treated with Choline deficiency co-treated with Folic Acid deficiency] results in increased methylation of NDUFA6 gene (PMID 20938992)
- [Methionine deficiency co-treated with Choline deficiency co-treated with Folic Acid deficiency] results in increased methylation of NDUFS4 gene (PMID 20938992)
- [Methionine deficiency co-treated with Choline deficiency co-treated with Folic Acid deficiency] results in decreased expression of NEB mRNA (PMID 20938992)
- [Methionine deficiency co-treated with Choline deficiency co-treated with Folic Acid deficiency] results in increased expression of NEBL mRNA (PMID 20938992)
- [Methionine deficiency co-treated with Choline deficiency co-treated with Folic Acid deficiency] results in decreased methylation of NECTIN3 gene (PMID 20938992)
- [Methionine deficiency co-treated with Choline deficiency co-treated with Folic Acid deficiency] results in increased methylation of NEDD1 gene (PMID 20938992)
- [Methionine deficiency co-treated with Choline deficiency co-treated with Folic Acid deficiency] results in increased methylation of NEDD4 gene (PMID 20938992)
- [Methionine deficiency co-treated with Choline deficiency co-treated with Folic Acid deficiency] results in increased expression of NEDD9 mRNA (PMID 20938992)
- [Methionine deficiency co-treated with Choline deficiency co-treated with Folic Acid deficiency] results in decreased methylation of NEFL gene (PMID 20938992)
- [Methionine deficiency co-treated with Choline deficiency co-treated with Folic Acid deficiency] results in increased expression of NEIL3 mRNA (PMID 20938992)
- [Methionine deficiency co-treated with Choline deficiency co-treated with Folic Acid deficiency] results in decreased methylation of NEK4 gene (PMID 20938992)
- [Methionine deficiency co-treated with Choline deficiency co-treated with Folic Acid deficiency] results in increased expression of NEK5 mRNA (PMID 20938992)
- [Methionine deficiency co-treated with Choline deficiency co-treated with Folic Acid deficiency] results in decreased methylation of NEK8 gene (PMID 20938992)
- [Methionine deficiency co-treated with Choline deficiency co-treated with Folic Acid deficiency] results in decreased methylation of NELFA gene (PMID 20938992)
- [Methionine deficiency co-treated with Choline deficiency co-treated with Folic Acid deficiency] results in increased methylation of NELFB gene (PMID 20938992)
- [Methionine deficiency co-treated with Choline deficiency co-treated with Folic Acid deficiency] results in decreased methylation of NES gene (PMID 20938992)
- [Methionine deficiency co-treated with Choline deficiency co-treated with Folic Acid deficiency] results in increased expression of NETO1 mRNA (PMID 20938992)
- [Methionine deficiency co-treated with Choline deficiency co-treated with Folic Acid deficiency] results in increased expression of NEURL1A mRNA (PMID 20938992)
- [Methionine deficiency co-treated with Choline deficiency co-treated with Folic Acid deficiency] results in increased methylation of NEUROG2 gene (PMID 20938992)
- [Methionine deficiency co-treated with Choline deficiency co-treated with Folic Acid deficiency] results in increased expression of NEXN mRNA (PMID 20938992)
- [Methionine deficiency co-treated with Choline deficiency co-treated with Folic Acid deficiency] results in decreased methylation of NF1 gene (PMID 20938992)
- [Methionine deficiency co-treated with Choline deficiency co-treated with Folic Acid deficiency] results in decreased expression of NFASC mRNA (PMID 20938992)
- [Methionine deficiency co-treated with Choline deficiency co-treated with Folic Acid deficiency] results in decreased methylation of NFATC1 gene (PMID 20938992)
- [Methionine deficiency co-treated with Choline deficiency co-treated with Folic Acid deficiency] results in increased methylation of NFATC2 gene (PMID 20938992)
- [Methionine deficiency co-treated with Choline deficiency co-treated with Folic Acid deficiency] results in decreased methylation of NFATC2IP gene (PMID 20938992)
- [Methionine deficiency co-treated with Choline deficiency co-treated with Folic Acid deficiency] results in increased methylation of NFE2L1 gene (PMID 20938992)
- [Methionine deficiency co-treated with Choline deficiency] affects the localization of NFE2L2 protein (PMID 20350562)
- NFE2L2 affects the reaction [[Choline deficiency co-treated with Methionine deficiency] results in increased expression of NQO1 mRNA] (PMID 20350562)
- NFE2L2 affects the susceptibility to [Choline deficiency co-treated with Methionine deficiency] (PMID 20350562)
- [Methionine deficiency co-treated with Choline deficiency co-treated with Folic Acid deficiency] results in decreased expression of NFIA mRNA (PMID 20938992)
- [Methionine deficiency co-treated with Choline deficiency co-treated with Folic Acid deficiency] results in decreased methylation of NFIL3 gene (PMID 20938992)
- [Methionine deficiency co-treated with Choline deficiency co-treated with Folic Acid deficiency] results in decreased expression of NFIX mRNA (PMID 20938992)
- Atorvastatin inhibits the reaction [[Methionine deficiency co-treated with Choline deficiency] results in increased expression of NFKB1 mRNA] (PMID 37023836)
- Bezafibrate inhibits the reaction [[Choline deficiency co-treated with Methionine deficiency] results in increased expression of NFKB1 mRNA] (PMID 18513333)
- [Choline deficiency co-treated with Methionine deficiency] results in increased expression of NFKB1 mRNA (PMID 18513333)
- Emodin inhibits the reaction [[Methionine deficiency co-treated with Choline deficiency] results in increased expression of NFKB1 mRNA] (PMID 37023836)
- [Methionine deficiency co-treated with Choline deficiency] results in increased expression of NFKB1 mRNA (PMID 37023836)
- rhein inhibits the reaction [[Methionine deficiency co-treated with Choline deficiency] results in increased expression of NFKB1 mRNA] (PMID 37023836)
- [Methionine deficiency co-treated with Choline deficiency co-treated with Folic Acid deficiency] results in decreased methylation of NFKBIE gene (PMID 20938992)
- [Methionine deficiency co-treated with Choline deficiency co-treated with Folic Acid deficiency] results in increased expression of NFKBIZ mRNA (PMID 20938992)
- [Methionine deficiency co-treated with Choline deficiency co-treated with Folic Acid deficiency] results in decreased expression of NFYB mRNA (PMID 20938992)
- [Methionine deficiency co-treated with Choline deficiency co-treated with Folic Acid deficiency] results in increased methylation of NFYC gene (PMID 20938992)
- [Methionine deficiency co-treated with Choline deficiency co-treated with Folic Acid deficiency] results in decreased methylation of NGEF gene (PMID 20938992)
- Choline inhibits the reaction [Sodium Fluoride results in decreased expression of NGF mRNA] (PMID 27664006)
- Choline inhibits the reaction [Sodium Fluoride results in decreased expression of NGF protein] (PMID 27664006)
- [Methionine deficiency co-treated with Choline deficiency co-treated with Folic Acid deficiency] results in increased expression of NGF mRNA (PMID 20938992)
- [Methionine deficiency co-treated with Choline deficiency co-treated with Folic Acid deficiency] results in increased methylation of NGFR gene (PMID 20938992)
- [Methionine deficiency co-treated with Choline deficiency co-treated with Folic Acid deficiency] results in increased methylation of NHEJ1 gene (PMID 20938992)
- [Methionine deficiency co-treated with Choline deficiency co-treated with Folic Acid deficiency] results in decreased methylation of NHS gene (PMID 20938992)
- [Methionine deficiency co-treated with Choline deficiency co-treated with Folic Acid deficiency] results in increased methylation of NHSL1 gene (PMID 20938992)
- [Methionine deficiency co-treated with Choline deficiency co-treated with Folic Acid deficiency] results in increased expression of NIBAN1 mRNA (PMID 20938992)
- [Dietary Fats co-treated with Choline deficiency] results in increased expression of NID1 mRNA (PMID 29246445)
- [Methionine deficiency co-treated with Choline deficiency co-treated with Folic Acid deficiency] results in increased expression of NID1 mRNA (PMID 20938992)
- PANX1 gene mutant form inhibits the reaction [[Dietary Fats co-treated with Choline deficiency] results in increased expression of NID1 mRNA] (PMID 29246445)
- [Methionine deficiency co-treated with Choline deficiency co-treated with Folic Acid deficiency] results in increased methylation of NID2 gene (PMID 20938992)
- [Methionine deficiency co-treated with Choline deficiency co-treated with Folic Acid deficiency] results in increased methylation of NIP7 gene (PMID 20938992)
- [Methionine deficiency co-treated with Choline deficiency co-treated with Folic Acid deficiency] results in increased expression of NIPA1 mRNA (PMID 20938992)
- [Methionine deficiency co-treated with Choline deficiency co-treated with Folic Acid deficiency] results in decreased methylation of NIPBL gene (PMID 20938992)
- [Methionine deficiency co-treated with Choline deficiency co-treated with Folic Acid deficiency] results in decreased methylation of NKAIN4 gene (PMID 20938992)
- [Methionine deficiency co-treated with Choline deficiency co-treated with Folic Acid deficiency] results in increased methylation of NKX2-1 gene (PMID 20938992)
- [Methionine deficiency co-treated with Choline deficiency co-treated with Folic Acid deficiency] results in decreased methylation of NKX2-9 gene (PMID 20938992)
